# P-type Ag+ transporter
KEGG ortholog K23254
Symbol: silP
EC: 7.2.2.15

Functional classification:
KEGG Orthology (KO) > Not Included in Pathway or Brite > Unclassified: metabolism > Enzymes with EC numbers
Enzymes > 7. Translocases > 7.2  Catalysing the translocation of inorganic cations > 7.2.2  Linked to the hydrolysis of a nucleoside triphosphate > 7.2.2.15  P-type Ag+ transporter

Cross-references:
COG: COG2217
GO: 0015445
TC: 3.A.3.5.4

References:
Gupta A et al. Molecular basis for resistance to silver cations in Salmonella. Nat Med 5:183-8 (1999) PMID:9930866
